arecoline 1-oxide
Rattus norvegicus, Comparative Toxicogenomics Database, MeSH C518971

Effects on cell and tissue processes:
- arecoline 1-oxide results in increased positive regulation of cell death, in Liver, Cell Line (PMID 29964313)
- 6-hydroxy-2,5,7,8-tetramethylchroman-2-carboxylic acid inhibits the reaction [arecoline 1-oxide results in increased positive regulation of reactive oxygen species biosynthetic process], in Liver, Cell Line (PMID 29964313)
- Acetylcysteine inhibits the reaction [arecoline 1-oxide results in increased positive regulation of reactive oxygen species biosynthetic process], in Liver, Cell Line (PMID 29964313)
- arecoline 1-oxide results in increased positive regulation of reactive oxygen species biosynthetic process, in Liver, Cell Line (PMID 29964313)
- Penicillamine inhibits the reaction [arecoline 1-oxide results in increased positive regulation of reactive oxygen species biosynthetic process], in Liver, Cell Line (PMID 29964313)
